Organism: Homo sapiens
Source: CORUM
Purification: coimmunoprecipitation
Reference: PMID 28414460

Subunits (4):
- SEPSECS (Sep (O-phosphoserine) tRNA:Sec (selenocysteine) tRNA synthase): O-phosphoseryl-tRNA(Sec) selenium transferase
- SEPHS1 (selenophosphate synthetase 1): Selenide, water dikinase 1
- SEPHS2 (selenophosphate synthetase 2): Selenide, water dikinase 2
- TRNAU1AP (tRNA selenocysteine 1 associated protein 1): tRNA selenocysteine 1-associated protein 1

Complex: SEPHS1-SEPHS2-SEPSECS-SECp43 complex
Functions: selenocysteine incorporation; selenocysteine metabolic process
